EC 1.14.11.26: deacetoxycephalosporin-C hydroxylase (BRENDA) (part 2 of 2)

Protein in Actinomyces sp.: studied in [Liras 2009]
Natural substrates and products in Actinomyces sp.: 3-exomethylenecephalosporin + 2-oxoglutarate + O2 -> deacetoxycephalosporin C + succinate + CO2 + H2O [Liras 2009]; deacetoxycephalosporin C + 2-oxoglutarate + O2 -> deacetylcephalosporin C + succinate + CO2 (hydroxylation at C-3' by deacetylcephalosporin C hydroxylase) [Liras 2009]
Metals and ions in Actinomyces sp.: Fe2+ (essential fpr DAOC hydrolase activity, enzyme is a nonheme Fe2+ oxygenase) [Liras 2009]
KM in Actinomyces sp.: 0.01 mM for 2-oxoglutarate [Liras 2009]; 0.02 mM for Fe2+ [Liras 2009]; 0.059 mM for deacetoxycephalosporin C [Liras 2009]
Purification in Actinomyces sp.: DAOC hydroxylase of Streptomyces clavuligerus is purified to near homogeneity by anion-exchange chromatography, ammonium sulphate precipitation and gel filtration [Liras 2009]
Application in Actinomyces sp.: biotechnology (production of beta-lactam antibiotics) [Liras 2009]
Names used in Actinomyces sp.: DAOC hydroxylase [Liras 2009]; deacetoxycephalosporin C hydroxylase [Liras 2009]

Protein in Amycolatopsis lactamdurans: studied in [Coque 1996]
Substrates and products in Amycolatopsis lactamdurans: 3'-methylcephem + 2-oxoglutarate + O2 -> 3'-hydroxymethylcephem + succinate + CO2 [Coque 1996]
Subunits in Amycolatopsis lactamdurans: x * 34366, calculated [Coque 1996]
Molecular weight in Amycolatopsis lactamdurans: 34366 Da (x * 34366, calculated) [Coque 1996]
Cloning in Amycolatopsis lactamdurans: expression in Streptomyces lividans [Coque 1996]

Protein in Streptomyces clavuligerus ATCC 27064: cefF (P42220) [Balakrishnan 2016]
Natural substrates and products in Streptomyces clavuligerus ATCC 27064: deacetoxycephalosporin C + 2-oxoglutarate + O2 -> deacetylcephalosporin C + succinate + CO2 [Balakrishnan 2016]
Substrates and products in Streptomyces clavuligerus ATCC 27064: cephalosporin G + 2-oxoglutarate + O2 -> deacetylcephalosporin G + succinate + CO2 (the wild-type enzyme shows negligible activity toward cephalosporin G, an unnatural and less expensive substrate analogue, but diverse enzyme mutants show increased to high activity with cephalosporin G, overview) [Balakrishnan 2016]

Protein in Acremonium chrysogenum CGMCC3.3795: CEFEF (P11935) (formerly Cephalosporium acremonium, gene cefEF) [An 2012]
Natural substrates and products in Acremonium chrysogenum CGMCC3.3795: deacetoxycephalosporin C + 2-oxoglutarate + O2 -> deacetylcephalosporin C + succinate + CO2 [An 2012]

Protein in Streptomyces clavuligerus CGMCC4.1611: cefF (P42220) (gene cefF) [An 2012]
Natural substrates and products in Streptomyces clavuligerus CGMCC4.1611: deacetoxycephalosporin C + 2-oxoglutarate + O2 -> deacetylcephalosporin C + succinate + CO2 [An 2012]

References:
[Coque 1996] Coque, J.J.; Enguita, F.J.; Cardoza, R.E.; Martin, J.F.; Liras, P. Characterization of the cefF gene of Nocardia lactamdurans encoding a 3'-methylcephem hydroxylase different from the 7-cephem hydroxylase (1996), Appl. Microbiol. Biotechnol., 44, 605-609.
[Liras 2009] Liras, P.; Demain, A.L. Enzymology of beta-lactam compounds with cephem structure produced by actinomycete (2009), Methods Enzymol., 458, 401-429.
[An 2012] An, Y.; Dong, H.; Liu, G. Expression of cefF significantly decreased deacetoxycephalosporin C formation during cephalosporin C production in Acremonium chrysogenum (2012), J. Ind. Microbiol. Biotechnol., 39, 269-274.
[Balakrishnan 2016] Balakrishnan, N.; Ganesan, S.; Rajasekaran, P.; Rajendran, L.; Teddu, S.; Durairaaj, M. Modified deacetylcephalosporin C synthase for the biotransformation of semisynthetic cephalosporins (2016), Appl. Environ. Microbiol., 82, 3711-3720 .